7,8-dihydroneopterin triphosphate biosynthesis in Staphylococcus carnosus (strain TM300)

Class: Cofactor biosynthesis

Sub-pathway: 7,8-dihydroneopterin triphosphate from GTP
Step 1 of 1: GTP cyclohydrolase FolE2, gene folE2 (Sca_0230), UniProt B9DKT0, EC 3.5.4.16
  GTP + H2O = 7,8-dihydroneopterin 3'-triphosphate + formate + H(+) [RHEA:17473]
  Function: Converts GTP to 7,8-dihydroneopterin triphosphate.
  Evidence for the pathway: by sequence model
